Organism: Hahella chejuensis (strain KCTC 2396)

Sub-pathway: 3-deoxy-D-manno-octulosonate from D-ribulose 5-phosphate
Step 2 of 3: 2-dehydro-3-deoxyphosphooctonate aldolase, gene kdsA (HCH_01866), UniProt Q2SKX1, EC 2.5.1.55
  D-arabinose 5-phosphate + phosphoenolpyruvate + H2O = 3-deoxy-alpha-D-manno-2-octulosonate-8-phosphate + phosphate [RHEA:14053]
  Location: Cytoplasm
  Evidence for the pathway: by sequence model

Pathway: 3-deoxy-D-manno-octulosonate biosynthesis (carbohydrate biosynthesis) in Hahella chejuensis (strain KCTC 2396).
